# serine transporter
KEGG ortholog K03837
Symbol: sdaC

## Genes in model organisms
* Escherichia coli K-12 MG1655: sdaC
